MNXR163000: Trimethylammoniobutanal dehydrogenase

Reaction: NADH + Gamma-butyrobetaine = NAD(+) + 4-(trimethylamino)butanal + H2O
Not balanced or not checked.

The same reaction in each source database:
- BiGG TMABDH1_m (Trimethylammoniobutanal dehydrogenase): 2 H+ + Nicotinamide adenine dinucleotide - reduced + Gamma-butyrobetaine = H2O H2O + Nicotinamide adenine dinucleotide + 4-Trimethylammoniobutanal
